Organism: Pseudomonas aeruginosa PAO1
General function: Involved in ribose-5-phosphate isomerase activity
Specific function: D-ribose 5-phosphate = D-ribulose 5-phosphate

## Pathways
Carbon fixation in photosynthetic organisms (pae00710); Fructose and mannose metabolism (pae00051); Metabolic pathways (pae01100); Microbial metabolism in diverse environments (pae01120); Pentose phosphate pathway (pae00030)

## Reactions
D-Ribose-5-phosphate <=> D-Ribulose 5-phosphate

## Metabolites
D-Ribose-5-phosphate; D-Ribulose 5-phosphate

## Gene Ontology
Function: catalytic activity; intramolecular oxidoreductase activity; intramolecular oxidoreductase activity, interconverting aldoses and ketoses; isomerase activity; ribose-5-phosphate isomerase activity
Process: alcohol metabolic process; metabolic process; monosaccharide metabolic process; pentose metabolic process; pentose-phosphate shunt, non-oxidative branch; small molecule metabolic process

Protein: Ribose-5-phosphate isomerase A (rpiA, PA0330); also called Phosphoriboisomerase A, PRI